Reaction: PMF (MNXM01) [side 1] + benzoate (MNXM217) [side 1] = PMF (MNXM01) [side 2] + benzoate (MNXM217) [side 2]
Mass and charge balanced. Transport between compartments.
Compounds:
- PMF (MNXM01; mnx:PMF), H, charge 1, SMILES [H+]
- benzoate (MNXM217; chebi:16150), C7H5O2, charge -1, SMILES O=C([O-])C1=CC=CC=C1

The same reaction in each source database:
- BiGG: H+ [cytosol] + Benzoate [cytosol] = H+ [periplasm] + Benzoate [periplasm]
- ModelSEED: H+ [outside] + Benzoate [outside] = H+ [inside] + Benzoate [inside]

Names: Benzoate transport in via proton symport (periplasm); transport of benzoate [periplasm-cytosol](secondary symport) irreversible; BZt1; Benzoate proton symport; transport of benzoate (secondary symport) irreversible; transport of benzoate (secondary symport) reversible

Source identifiers: BiGG BZt1pp, ModelSEED rxn12435
MetaNetX MNXR96371
